Type: protein
Organism: Homo sapiens

Curated causal relations that act on it:
- E2F1 (Transcription factor E2F1) up-regulates the activity of [this protein] by binding.
  Evidence (PMID 8832394; Cricetulus griseus; 2): The transcriptionally active forms of E2F are heterodimers composed of one polypeptide encoded by the E2F gene family and one polypeptide encoded by the DP gene family.In transfected cells, DP-1 did not accumulate in the nucleus unless it was coexpressed with the heterodimeric partners E2F-1, E2F-2, or E2F-3.
- E2F2 (Transcription factor E2F2) up-regulates the activity of [this protein] by binding.
  Evidence (PMID 8832394; Cricetulus griseus, CHO cell; 2): The transcriptionally active forms of E2F are heterodimers composed of one polypeptide encoded by the E2F gene family and one polypeptide encoded by the DP gene family.In transfected cells, DP-1 did not accumulate in the nucleus unless it was coexpressed with the heterodimeric partners E2F-1, E2F-2, or E2F-3.
- E2F3 (Transcription factor E2F3) up-regulates the activity of [this protein] by binding.
  Evidence (PMID 8832394; Cricetulus griseus, CHO cell; 2): The transcriptionally active forms of E2F are heterodimers composed of one polypeptide encoded by the E2F gene family and one polypeptide encoded by the DP gene family.In transfected cells, DP-1 did not accumulate in the nucleus unless it was coexpressed with the heterodimeric partners E2F-1, E2F-2, or E2F-3.

Regulated entity: TFDP1
Identifier: Q14186
Protein name: Transcription factor Dp-1